indole-3-carbonyl nitrile (cpd38167) in ModelSEED biochemistry

formula C10H6N2O, charge 0; SMILES N#CC(=O)c1c[nH]c2ccccc12; InChIKey YWKCWNQLRJKTBZ-UHFFFAOYSA-N

Synonyms: 1H-indole-3-carbonyl cyanide; 1H-indol-3-yl(oxo)acetonitrile; ICN; indolyl-3-carbonyl nitrile

MetaCyc CPD-21650; ChEBI 142139

Formed in:
- O2 + 2-hydroxy-2-(1H-indol-3-yl)acetonitrile => H2O2 + indole-3-carbonyl nitrile (rxn59990)
Consumed in:
- O2 + indole-3-carbonyl nitrile + reduced [NADPH--hemoprotein reductase] <=> H2O + H+ + 4-hydroxy-indole-3-carbonyl nitrile + oxidized [NADPH--hemoprotein reductase] (rxn54363)
- O2 + Reduced flavin + indole-3-carbonyl nitrile <=> H2O + H+ + Flavin + 4-hydroxy-indole-3-carbonyl nitrile (rxn58163)